propamocarb
Oryctolagus cuniculus, Comparative Toxicogenomics Database, MeSH C033205

Interactions in context:
- propamocarb inhibits the reaction [ABCG2 protein results in increased secretion of bisbenzimide ethoxide trihydrochloride] (PMID 27288731)
